Organism: Homo sapiens

Regulation collected from pathway and interaction resources:
1. SH2D1A (SH2 domain-containing protein 1A) activates [this gene product] [DOMINO, HINT, HPRD, InnateDB, IntAct, Lit-BM-17, SPIKE, Wang; PMID 10607564, 10549287, 11313386, 11389028, 11477068, 11806999, 11823424, 12225753, 12545174, 15841490, 19150402, 20231852, 9774102, 12458214, 14674764]
2. [this gene product] ([this gene product]) acts on [this gene product] [DIP, HINT, HPRD, ICELLNET, IntAct, Lit-BM-17, connectomeDB2020; PMID 21217702, 21982860, 11414741, 12621057, 9091591, 9774102, 15539155, 18031695]
3. FYN (Tyrosine-protein kinase Fyn) activates [this gene product] [HPRD, HPRD-phos, PhosphoNetworks, PhosphoPoint, PhosphoSite, SIGNOR, SPIKE, Wang, iPTMnet, phosphoELM; PMID 11806999, 12458214, 15315965, 16713569]
4. LYN (Tyrosine-protein kinase Lyn) activates [this gene product] [BEL-Large-Corpus, HPRD, PhosphoNetworks, PhosphoSite, SIGNOR, Sparser, Wang, iPTMnet, phosphoELM; PMID 11806999, 15315965, 15212693]
5. CNTN5 (Contactin-5) acts on [this gene product] [Cellinker, Wojtowicz2020; PMID 32822567]
6. FGR (Tyrosine-protein kinase Fgr) acts on [this gene product] [HPRD, PhosphoPoint, Wang; PMID 10229804]
7. LCK (Tyrosine-protein kinase Lck) activates [this gene product] [HPRD, PhosphoSite, Wang, iPTMnet, phosphoELM; PMID 11806999]
8. MARCHF9 (E3 ubiquitin-protein ligase MARCHF9) inhibits [this gene product] [SIGNOR; PMID 19457934]
9. FOXP3 (Forkhead box protein P3) regulates transcription of [this gene product] [HTRIdb; PMID 20554955]
10. Small molecules without a cited paper, each acts on [this gene product]: 126941 [CancerDrugsDB]
11. Phosphorylation at Tyr281 by FYN [HPRD, KEA, PhosphoNetworks, PhosphoSite, SIGNOR, phosphoELM; PMID 11806999]
12. Phosphorylation at Tyr307 by FYN [HPRD, KEA, PhosphoNetworks, PhosphoSite, SIGNOR, phosphoELM; PMID 11806999]; LCK [HPRD, KEA, PhosphoSite, phosphoELM; PMID 11806999]
13. Phosphorylation at Tyr327 by LYN [BEL-Large-Corpus, HPRD, KEA, PhosphoNetworks, PhosphoSite, SIGNOR, Sparser, phosphoELM; PMID 11806999, 15315965, 15212693]; FYN [HPRD, KEA, PhosphoNetworks, PhosphoSite, SIGNOR, phosphoELM; PMID 11806999, 15315965]
14. Binding partners, no direction known: PTPN11 [HPRD, SPIKE, Wang; PMID 11806999, 16189514]

Intercellular roles and location: adhesion, cell adhesion, cell surface, cell surface ligand, extracellular, intracellular, ligand, plasma membrane, plasma membrane transmembrane, receptor, secreted, transmembrane, transmembrane predicted

Target: SLAMF1
Identifier: Q13291
Protein name: Signaling lymphocytic activation molecule